Regulon: BZIP28 regulon
Species: Arabidopsis thaliana
Database: ATRM (Arabidopsis Transcriptional Regulatory Map)
Regulator gene: AT3G10800, Basic-leucine zipper (bZIP) transcription factor family protein

Activated targets (1):
- BIP2 (AT5G42020), Heat shock protein 70 (Hsp 70) family protein: PMID 18156219, 19017746
